Pathway figure: Genetic and Epigenetic Biomarkers in Treatment-Resistant Depression: A Literature Review
Paper: Role of Genetic and Epigenetic Biomarkers in Treatment-Resistant Depression: A Literature Review. Petra Sulić, et al. Genes (Basel). 2025 Dec;16(12). PMC12733114, F1
Candidate Homo sapiens genes, from OCR of the figure and alias matching: BDNF, TRD, MTOR

Caption: The BDNF–TrkB–MAPK/ERK–mTOR signaling axis in treatment-resistant depression Under physiological conditions, BDNF binds to its receptor TrkB, activating three major intracellular signaling cascades: (i) the MAPK/ERK pathway, which promotes CREB-dependent transcription of neuroplasticity-related genes; (ii) the PI3K–AKT–mTOR cascade, which regulates neuronal growth, survival, and synaptic protein synthesis; and (iii) the PLCγ–CaMK–CREB route, which controls Ca2+-dependent synaptic remodeling. In TRD, chronic stress, inflammation, and elevated glucocorticoids down-regulate expression and reduce TrkB phosphorylation, resulting in diminished ERK and mTOR activation, impaired protein synthesis, and synaptic atrophy. AKT, protein kinase B; BDNF, brain-derived neurotrophic factor; CaM, calmodulin; CaMK, calcium/calmodulin-dependent protein kinase; CREB, cAMP response element-binding protein; ERK, extracellular signal-regulated kinase; IP3, inositol 1,4,5-trisphosphate; MAPK/ERK, mitogen-activated protein kinase/extracellular signal-regulated kinase pathway; MEK, mitogen-activated protein kinase kinase; mTOR, mechanistic target of rapamycin; PI3K, phosphoinositide 3-kinase; PLC, phospholipase C; RAF, rapidly accelerated fibrosarcoma kinase; RAS, Ras GTPase protein; TrkB, tropomyosin receptor kinase B
